Pathway: beta-ketoadipate pathway
Organism: Pseudomonas aeruginosa (strain ATCC 15692 / DSM 22644 / CIP 104116 / JCM 14847 / LMG 12228 / 1C / PRS 101 / PAO1)

Class: Aromatic compound metabolism

Sub-pathway: 5-oxo-4,5-dihydro-2-furylacetate from 3-carboxy-cis,cis-muconate
Step 1 of 2: 3-carboxy-cis,cis-muconate cycloisomerase, gene pcaB (PA0230), UniProt Q9I6Q8, EC 5.5.1.2
  2-(carboxymethyl)-5-oxo-2,5-dihydro-2-furoate = 3-carboxy-cis,cis-muconate + H(+) [RHEA:23656]
  Location: Cytoplasm
  Function: Catalyzes an anti cycloisomerization.

Sub-pathway: 5-oxo-4,5-dihydro-2-furylacetate from catechol
Step 3 of 3: Muconolactone Delta-isomerase, gene catC (PA2508), UniProt Q9I0X4, EC 5.3.3.4
  (S)-muconolactone = (4,5-dihydro-5-oxofuran-2-yl)-acetate [RHEA:12348]

Sub-pathway: acetyl-CoA and succinyl-CoA from 3-oxoadipate
Step 2 of 2: Beta-ketoadipyl-CoA thiolase, gene pcaF (PA0228), UniProt Q9I6R0, EC 2.3.1.174
  succinyl-CoA + acetyl-CoA = 3-oxoadipyl-CoA + CoA [RHEA:19481]
  Function: Catalyzes thiolytic cleavage of beta-ketoadipyl-CoA to succinyl-CoA and acetyl-CoA.
